LPS lipid A biosynthesis in Vibrio cholerae serotype O1 (strain M66-2)

Class: Bacterial outer membrane biogenesis

Member: Bifunctional protein GlmU, gene glmU (VCM66_2682), UniProt C3LSI7, EC 2.7.7.23, 2.3.1.157
  alpha-D-glucosamine 1-phosphate + acetyl-CoA = N-acetyl-alpha-D-glucosamine 1-phosphate + CoA + H(+) [RHEA:13725]
  N-acetyl-alpha-D-glucosamine 1-phosphate + UTP + H(+) = UDP-N-acetyl-alpha-D-glucosamine + diphosphate [RHEA:13509]
  Cofactors: Mg(2+)
  Location: Cytoplasm
  Evidence for the pathway: by sequence model
Member: Lipid-A-disaccharide synthase, gene lpxB (VCM66_2170), UniProt C3LQ19, EC 2.4.1.182
  a lipid X + a UDP-2-N,3-O-bis[(3R)-3-hydroxyacyl]-alpha-D-glucosamine = a lipid A disaccharide + UDP + H(+) [RHEA:67828]
  Function: Condensation of UDP-2,3-diacylglucosamine and 2,3-diacylglucosamine-1-phosphate to form lipid A disaccharide, a precursor of lipid A, a phosphorylated glycolipid that anchors the lipopolysaccharide to the outer membrane of the cell.
  Evidence for the pathway: by sequence model
